Model for cathelicidin gene activation by vitamin D3 in keratinocytes
The vitamin D pathway: a new target for control of the skin’s immune response?. Jürgen Schauber, et al. Exp Dermatol. ;17(8):633-639. PMC2729115, Figure 2

Model for cathelicidin gene activation by vitamin D3 in keratinocytes. 1-α-hydroxylase CYP27B1 which converts 25D3 to 1,25D3 is expressed in keratinocytes and is under the control of danger signals that occur during skin infection and tissue damage. Activated 1,25D3 binds to and activates the vitamin D receptor (VDR) which recruits different coactivator proteins. SRC3 (steroid receptor coactivator 3) forms a complex with activated VDR leading to recruitment of histone acetyltransferases. Histone acetylation opens up the chromatin, thus facilitating access to the transcription start site of the cathelicidin gene.

Automatic matches of the figure's words to Homo sapiens gene names (unchecked): CYP27B1, VDR, NCOA3
